Organism: Bordetella avium (strain 197N)

Sub-pathway: phosphatidylethanolamine from CDP-diacylglycerol
Step 2 of 2: Phosphatidylserine decarboxylase proenzyme, gene psd (BAV1882), UniProt Q2L0K8, EC 4.1.1.65
  a 1,2-diacyl-sn-glycero-3-phospho-L-serine + H(+) = a 1,2-diacyl-sn-glycero-3-phosphoethanolamine + CO2 [RHEA:20828]
  Cofactors: pyruvate
  Location: Cell membrane; Peripheral membrane protein
  Function: Catalyzes the formation of phosphatidylethanolamine (PtdEtn) from phosphatidylserine (PtdSer).
  Evidence for the pathway: by sequence model

Pathway: phosphatidylethanolamine biosynthesis (phospholipid metabolism) in Bordetella avium (strain 197N).
